1,2-dibromo-4-(1,2-dibromoethyl)cyclohexane
Gallus gallus, Comparative Toxicogenomics Database, MeSH C517232

1,2-dibromo-4-(1,2-dibromoethyl)cyclohexane results in increased expression of mRNA:
- B4GALNT3, BCL2, CASP3, CASP8, DIABLO, DNMT1, DNMT3A, ESR1, GSTA3, IL1B, IL8L2, LCP1, PTGS2, SULT4A1, SULT6B1, THRB, TRIP4, TSHR, XIAP (PMID 24375616)
- CYP3A7, DIO1, TXN (PMID 24273086)
- CYP2C23A (PMID 24726521)

1,2-dibromo-4-(1,2-dibromoethyl)cyclohexane results in decreased expression of mRNA:
- CYP1A1, RELA, THRA (PMID 24375616)
- IGF1, IL16, THRSP (PMID 24273086)

1,2-dibromo-4-(1,2-dibromoethyl)cyclohexane analog results in increased expression of mRNA:
- CYP3A7, HSD3B2, MT4, TXN, UGT1A9 (PMID 24273086)

1,2-dibromo-4-(1,2-dibromoethyl)cyclohexane binds to protein:
- ESR1, ESR2, THRA, THRB (PMID 24375616)

1,2-dibromo-4-(1,2-dibromoethyl)cyclohexane affects the expression of mRNA:
- TP53, TTR (PMID 24375616)

1,2-dibromo-4-(1,2-dibromoethyl)cyclohexane results in increased activity of protein:
- AR (PMID 29556062)

1,2-dibromo-4-(1,2-dibromoethyl)cyclohexane analog results in decreased expression of mRNA:
- IGF1 (PMID 24273086)

Interactions in context:
- 1,2-dibromo-4-(1,2-dibromoethyl)cyclohexane binds to and results in increased activity of AR protein (PMID 24375616)

Effects on cell and tissue processes:
- 1,2-dibromo-4-(1,2-dibromoethyl)cyclohexane analog results in decreased cell population proliferation, in Embryonic Structures, Hepatocytes, Cells, Cultured (PMID 24273086)
- 1,2-dibromo-4-(1,2-dibromoethyl)cyclohexane results in decreased cell population proliferation, in Embryonic Structures, Hepatocytes, Cells, Cultured (PMID 24273086)
